Pathway figure: Pathway enrichment analysis of the 450 target genes of the 11 miRNA using Enrichment Map []
Paper: MicroRNA Response Elements-Mediated miRNA-miRNA Interactions in Prostate Cancer. Mohammed Alshalalfa. Adv Bioinformatics. 2012;2012:839837. PMC3502784, Figure 4
Text mining of the figure suggests these Homo sapiens genes: ACTA2, ACTG1, ACTG2, ACTA1, TP53, ACTC1, ACTB

Caption: Pathway enrichment analysis of the 450 target genes of the 11 miRNA using Enrichment Map []. 450 genes targeted by the 11 miRNA were identified using ExpNet. I used DAVID online tool to identify enriched pathways of the 450 genes using Enrichment Map []. Results showed that the target genes are enriched with multiple cancer pathways including prostate, thyroid, and pancreatic cancer pathways.
